Reaction: (6E)-8-oxogeranial (MNXM1790) + H(+) (MNXM1) + NADPH (MNXM738702) = NADP(+) (MNXM5) + (6E)-8-hydroxygeranial (MNXM733498)
Mass and charge balanced.

The same reaction in each source database:
- KEGG: (6E)-8-Hydroxygeranial + NADP+ <=> (6E)-8-Oxogeranial + NADPH + H+
- MetaCyc: (6E)-8-hydroxygeranial + NADP+ => (6E)-8-oxogeranial + NADPH + H+
- Rhea: (6E)-8-hydroxygeranial + NADP(+) = (6E)-8-oxogeranial + NADPH + H(+)
- ModelSEED: NADP + (6E)-8-Hydroxygeranial = NADPH + H+ + 8-Oxogeranial

Names: (6E)-8-hydroxygeranial:NADP+ oxidoreductase; R09927; 8-hydroxygeraniol dehydrogenase
EC numbers: 1.1.1.-; 1.1.1.324 (8-hydroxygeraniol dehydrogenase)
Source identifiers: KEGG R09927, MetaCyc RXN-9369, Rhea 32611, ModelSEED rxn16767
MetaNetX MNXR113324
